“Four-hit” hypothesis and mucosal immunity
Hydroxychloroquine sulfate for IgA nephropathy: mechanisms and therapeutic potential in improving proteinuria and alleviating disease progression - a literature review. Liao Yilei, et al. BMC Nephrol. 2025;26(NA). PMC12210545, F1

“Four-hit” hypothesis and mucosal immunity. Antigens stimulate mucosal immunity, including the tonsils and intestinal mucosa. Naïve B cells encounter antigens in the inductive sites of mucosal immunity. IgA-specific CSR occurs via T-cell-dependent and T-cell-independent pathways. In the T-cell-dependent pathway, CSR is induced by TGF-β1, IL-6, and IL-10. CD40 on B cells binds to CD40L on activated CD4 + T cells, providing a costimulatory signal for B cell activation and IgA CSR. In the T-cell-independent pathway, CSR is mediated directly by TGF-β, IL-6, IL-10, BAFF, and APRIL. In IgAN, the first hit involves elevated circulating levels of Gd-IgA1. The second hit is the production of anti-Gd-IgA1 autoantibodies. The third hit occurs when these autoantibodies bind Gd-IgA1, forming circulating ICs. These ICs deposit in the glomerular mesangium (fourth hit), activating HMCs and complement, ultimately leading to renal injury. IgAN, IgA nephropathy; CSR, class-switch recombination; BAFF, B cell activation factor; APRIL, a proliferation-inducing ligand; Gd-IgA1, galactose-deficient IgA1; ICs immune complexes; HMCs, human mesangial cells

Text mining of the figure suggests these Homo sapiens genes: ZNHIT3, CD40LG, CD40, TGFBR1, TGFBR2, TGFBR3, TLE4, MAP3K8, CROT, CD79A, TNFSF13, ANP32B, TNFSF13B, IGHG3, ZNF597
